Siroheme biosynthesis in Yersinia pseudotuberculosis serotype O:1b (strain IP 31758)

Class: Porphyrin-containing compound metabolism

Sub-pathway: precorrin-2 from uroporphyrinogen III
Step 1 of 1: Siroheme synthase 1, gene cysG1 (YpsIP31758_3305), UniProt A7FLY4, EC 2.1.1.107, 1.3.1.76, 4.99.1.4
  uroporphyrinogen III + 2 S-adenosyl-L-methionine = precorrin-2 + 2 S-adenosyl-L-homocysteine + H(+) [RHEA:32459]
  precorrin-2 + NAD(+) = sirohydrochlorin + NADH + 2 H(+) [RHEA:15613]
  siroheme + 2 H(+) = sirohydrochlorin + Fe(2+) [RHEA:24360]
  Function: Multifunctional enzyme that catalyzes the SAM-dependent methylations of uroporphyrinogen III at position C-2 and C-7 to form precorrin-2 via precorrin-1. Then it catalyzes the NAD-dependent ring dehydrogenation of precorrin-2 to yield sirohydrochlorin. Finally, it catalyzes the ferrochelation of sirohydrochlorin to yield siroheme.
  Evidence for the pathway: by sequence model
Step 1 of 1: Siroheme synthase 2, gene cysG2 (YpsIP31758_3959), UniProt A7FNS9, EC 2.1.1.107, 1.3.1.76, 4.99.1.4
  uroporphyrinogen III + 2 S-adenosyl-L-methionine = precorrin-2 + 2 S-adenosyl-L-homocysteine + H(+) [RHEA:32459]
  precorrin-2 + NAD(+) = sirohydrochlorin + NADH + 2 H(+) [RHEA:15613]
  siroheme + 2 H(+) = sirohydrochlorin + Fe(2+) [RHEA:24360]
  Evidence for the pathway: by sequence model

Sub-pathway: sirohydrochlorin from precorrin-2
Step 1 of 1: Siroheme synthase 1, gene cysG1 (YpsIP31758_3305), UniProt A7FLY4, EC 2.1.1.107, 1.3.1.76, 4.99.1.4
  uroporphyrinogen III + 2 S-adenosyl-L-methionine = precorrin-2 + 2 S-adenosyl-L-homocysteine + H(+) [RHEA:32459]
  precorrin-2 + NAD(+) = sirohydrochlorin + NADH + 2 H(+) [RHEA:15613]
  siroheme + 2 H(+) = sirohydrochlorin + Fe(2+) [RHEA:24360]
  Function: Multifunctional enzyme that catalyzes the SAM-dependent methylations of uroporphyrinogen III at position C-2 and C-7 to form precorrin-2 via precorrin-1. Then it catalyzes the NAD-dependent ring dehydrogenation of precorrin-2 to yield sirohydrochlorin. Finally, it catalyzes the ferrochelation of sirohydrochlorin to yield siroheme.
  Evidence for the pathway: by sequence model
Step 1 of 1: Siroheme synthase 2, gene cysG2 (YpsIP31758_3959), UniProt A7FNS9, EC 2.1.1.107, 1.3.1.76, 4.99.1.4
  uroporphyrinogen III + 2 S-adenosyl-L-methionine = precorrin-2 + 2 S-adenosyl-L-homocysteine + H(+) [RHEA:32459]
  precorrin-2 + NAD(+) = sirohydrochlorin + NADH + 2 H(+) [RHEA:15613]
  siroheme + 2 H(+) = sirohydrochlorin + Fe(2+) [RHEA:24360]
  Function: Multifunctional enzyme that catalyzes the SAM-dependent methylations of uroporphyrinogen III at position C-2 and C-7 to form precorrin-2 via precorrin-1. Then it catalyzes the NAD-dependent ring dehydrogenation of precorrin-2 to yield sirohydrochlorin. Finally, it catalyzes the ferrochelation of sirohydrochlorin to yield siroheme.
  Evidence for the pathway: by sequence model

Sub-pathway: siroheme from sirohydrochlorin
Step 1 of 1: Siroheme synthase 1, gene cysG1 (YpsIP31758_3305), UniProt A7FLY4, EC 2.1.1.107, 1.3.1.76, 4.99.1.4
  uroporphyrinogen III + 2 S-adenosyl-L-methionine = precorrin-2 + 2 S-adenosyl-L-homocysteine + H(+) [RHEA:32459]
  precorrin-2 + NAD(+) = sirohydrochlorin + NADH + 2 H(+) [RHEA:15613]
  siroheme + 2 H(+) = sirohydrochlorin + Fe(2+) [RHEA:24360]
  Function: Multifunctional enzyme that catalyzes the SAM-dependent methylations of uroporphyrinogen III at position C-2 and C-7 to form precorrin-2 via precorrin-1. Then it catalyzes the NAD-dependent ring dehydrogenation of precorrin-2 to yield sirohydrochlorin. Finally, it catalyzes the ferrochelation of sirohydrochlorin to yield siroheme.
  Evidence for the pathway: by sequence model
Step 1 of 1: Siroheme synthase 2, gene cysG2 (YpsIP31758_3959), UniProt A7FNS9, EC 2.1.1.107, 1.3.1.76, 4.99.1.4
  uroporphyrinogen III + 2 S-adenosyl-L-methionine = precorrin-2 + 2 S-adenosyl-L-homocysteine + H(+) [RHEA:32459]
  precorrin-2 + NAD(+) = sirohydrochlorin + NADH + 2 H(+) [RHEA:15613]
  siroheme + 2 H(+) = sirohydrochlorin + Fe(2+) [RHEA:24360]
  Evidence for the pathway: by sequence model
